Reaction catalysed:
- 6-lactoyl-5,6,7,8-tetrahydropterin + NADP(+) = 6-pyruvoyl-5,6,7,8-tetrahydropterin + NADPH + H(+)
Rhea reactions: 6-lactoyl-5,6,7,8-tetrahydropterin + NADP(+) = 6-pyruvoyl-5,6,7,8-tetrahydropterin + NADPH + H(+) (RHEA:11772)

This is EC 1.1.1.220, 6-pyruvoyltetrahydropterin 2'-reductase.
Other names: 6PPH4(2'-oxo) reductase; 6-pyruvoyl tetrahydropterin (2'-oxo)reductase; 6-pyruvoyl-tetrahydropterin 2'-reductase; pyruvoyl-tetrahydropterin reductase
Class: Oxidoreductases (EC 1.-.-.-) > Acting on the CH-OH group of donors (EC 1.1.-.-) > With NAD(+) or NADP(+) as acceptor (EC 1.1.1.-)
Comments:
- Not identical with EC 1.1.1.153.
